Organism: Parasynechococcus marenigrum (strain WH8102)

Sub-pathway: L-histidine from 5-phospho-alpha-D-ribose 1-diphosphate
Step 1 of 9: ATP phosphoribosyltransferase, gene hisG (SYNW1542), UniProt Q7U5Z9, EC 2.4.2.17
  1-(5-phospho-beta-D-ribosyl)-ATP + diphosphate = 5-phospho-alpha-D-ribose 1-diphosphate + ATP [RHEA:18473]
  Location: Cytoplasm
  Evidence for the pathway: by sequence model
Step 1 of 9: ATP phosphoribosyltransferase regulatory subunit, gene hisZ (SYNW1276), UniProt Q7U6R1
  Location: Cytoplasm
  Function: Required for the first step of histidine biosynthesis. May allow the feedback regulation of ATP phosphoribosyltransferase activity by histidine.
  Evidence for the pathway: by sequence model
Step 2 of 9: Histidine biosynthesis bifunctional protein HisIE, gene hisI (SYNW1505), UniProt Q7U635, EC 3.5.4.19, 3.6.1.31
  1-(5-phospho-beta-D-ribosyl)-ATP + H2O = 1-(5-phospho-beta-D-ribosyl)-5'-AMP + diphosphate + H(+) [RHEA:22828]
  1-(5-phospho-beta-D-ribosyl)-5'-AMP + H2O = 1-(5-phospho-beta-D-ribosyl)-5-[(5-phospho-beta-D-ribosylamino)methylideneamino]imidazole-4-carboxamide [RHEA:20049]
  Location: Cytoplasm
  Evidence for the pathway: by sequence model
Step 3 of 9: Histidine biosynthesis bifunctional protein HisIE, gene hisI (SYNW1505), UniProt Q7U635, EC 3.5.4.19, 3.6.1.31
  1-(5-phospho-beta-D-ribosyl)-ATP + H2O = 1-(5-phospho-beta-D-ribosyl)-5'-AMP + diphosphate + H(+) [RHEA:22828]
  1-(5-phospho-beta-D-ribosyl)-5'-AMP + H2O = 1-(5-phospho-beta-D-ribosyl)-5-[(5-phospho-beta-D-ribosylamino)methylideneamino]imidazole-4-carboxamide [RHEA:20049]
  Location: Cytoplasm
  Evidence for the pathway: by sequence model
Step 4 of 9: 1-(5-phosphoribosyl)-5-[(5-phosphoribosylamino)methylideneamino] imidazole-4-carboxamide isomerase, gene hisA (SYNW0773), UniProt Q7U851, EC 5.3.1.16
  1-(5-phospho-beta-D-ribosyl)-5-[(5-phospho-beta-D-ribosylamino)methylideneamino]imidazole-4-carboxamide = 5-[(5-phospho-1-deoxy-D-ribulos-1-ylimino)methylamino]-1-(5-phospho-beta-D-ribosyl)imidazole-4-carboxamide [RHEA:15469]
  Location: Cytoplasm
  Evidence for the pathway: by sequence model
Step 5 of 9: Imidazole glycerol phosphate synthase subunit hisF1, gene hisF1 (SYNW1675), UniProt Q7U5M8, EC 4.3.2.10
  5-[(5-phospho-1-deoxy-D-ribulos-1-ylimino)methylamino]-1-(5-phospho-beta-D-ribosyl)imidazole-4-carboxamide + L-glutamine = D-erythro-1-(imidazol-4-yl)glycerol 3-phosphate + 5-amino-1-(5-phospho-beta-D-ribosyl)imidazole-4-carboxamide + L-glutamate + H(+) [RHEA:24793]
  Location: Cytoplasm
  Function: IGPS catalyzes the conversion of PRFAR and glutamine to IGP, AICAR and glutamate. The HisF subunit catalyzes the cyclization activity that produces IGP and AICAR from PRFAR using the ammonia provided by the HisH subunit (By similarity).
Step 5 of 9: Putative imidazole glycerol phosphate synthase subunit hisF2, gene hisF2 (SYNW0436), UniProt Q7U923, EC 4.3.2.10
  5-[(5-phospho-1-deoxy-D-ribulos-1-ylimino)methylamino]-1-(5-phospho-beta-D-ribosyl)imidazole-4-carboxamide + L-glutamine = D-erythro-1-(imidazol-4-yl)glycerol 3-phosphate + 5-amino-1-(5-phospho-beta-D-ribosyl)imidazole-4-carboxamide + L-glutamate + H(+) [RHEA:24793]
  Location: Cytoplasm
Step 5 of 9: Imidazole glycerol phosphate synthase subunit HisH 1, gene hisH1 (SYNW0435), UniProt Q7U924, EC 4.3.2.10, 3.5.1.2
  5-[(5-phospho-1-deoxy-D-ribulos-1-ylimino)methylamino]-1-(5-phospho-beta-D-ribosyl)imidazole-4-carboxamide + L-glutamine = D-erythro-1-(imidazol-4-yl)glycerol 3-phosphate + 5-amino-1-(5-phospho-beta-D-ribosyl)imidazole-4-carboxamide + L-glutamate + H(+) [RHEA:24793]
  L-glutamine + H2O = L-glutamate + NH4(+) [RHEA:15889]
  Location: Cytoplasm
Step 5 of 9: Imidazole glycerol phosphate synthase subunit HisH 2, gene hisH2 (SYNW0723), UniProt Q7U899, EC 4.3.2.10, 3.5.1.2
  5-[(5-phospho-1-deoxy-D-ribulos-1-ylimino)methylamino]-1-(5-phospho-beta-D-ribosyl)imidazole-4-carboxamide + L-glutamine = D-erythro-1-(imidazol-4-yl)glycerol 3-phosphate + 5-amino-1-(5-phospho-beta-D-ribosyl)imidazole-4-carboxamide + L-glutamate + H(+) [RHEA:24793]
  L-glutamine + H2O = L-glutamate + NH4(+) [RHEA:15889]
  Location: Cytoplasm
  Function: IGPS catalyzes the conversion of PRFAR and glutamine to IGP, AICAR and glutamate. The HisH subunit provides the glutamine amidotransferase activity that produces the ammonia necessary to HisF for the synthesis of IGP and AICAR (By similarity).
Step 6 of 9: Imidazoleglycerol-phosphate dehydratase, gene hisB (SYNW0226), UniProt Q7U9M8, EC 4.2.1.19
  D-erythro-1-(imidazol-4-yl)glycerol 3-phosphate = 3-(imidazol-4-yl)-2-oxopropyl phosphate + H2O [RHEA:11040]
  Location: Cytoplasm
  Evidence for the pathway: by sequence model
Step 9 of 9: Histidinol dehydrogenase, gene hisD (SYNW0610), UniProt Q7U8K7, EC 1.1.1.23
  L-histidinol + 2 NAD(+) + H2O = L-histidine + 2 NADH + 3 H(+) [RHEA:20641]
  Cofactors: Zn(2+)
  Evidence for the pathway: by sequence model

Pathway: L-histidine biosynthesis (amino-acid biosynthesis) in Parasynechococcus marenigrum (strain WH8102).
